Organism: Trypanosoma brucei brucei (strain 927/4 GUTat10.1)

Sub-pathway: AMP from IMP
Step 1 of 2: Adenylosuccinate synthetase, gene Tb11.02.1120, UniProt Q386E7, EC 6.3.4.4
  IMP + L-aspartate + GTP = N(6)-(1,2-dicarboxyethyl)-AMP + GDP + phosphate + 2 H(+) [RHEA:15753]
  Cofactors: Mg(2+)
  Location: Cytoplasm
  Evidence for the pathway: by sequence model

Pathway: AMP biosynthesis via de novo pathway (purine metabolism) in Trypanosoma brucei brucei (strain 927/4 GUTat10.1).
